Class: voltage-gated ion channel

Ligands:
1. Approved drug: fampridine (channel blocker; pIC50 2.3; mouse; PMID 16317109)
2. Approved drug: quinidine (channel blocker; pIC50 4.9; rat; PMID 12721103)
3. Approved drug: riluzole (channel blocker; pIC50 3.9; rat; PMID 18955585)
4. arachidonic acid (channel blocker; pIC50 5.7; rat; PMID 10503950, 8786428)
5. heteropodatoxin-2 (channel blocker; pIC50 6.5; rat; PMID 15208026, 9058605, 16987219)
6. phrixotoxin 1 (channel blocker; pIC50 7.1-8.3; mouse; PMID 15096626, 22615428)
7. phrixotoxin 2 (channel blocker; pIC50 7.1-8.3; mouse; PMID 15096626, 22615428)
8. sBmTX 3 (channel blocker; pIC50 6.0; rat; PMID 16987219)

Target: Kv4.2
Family: Voltage-gated potassium channels (Kv)
Genes: human KCND2; mouse Kcnd2; rat Kcnd2